Transduction of the AI-2 signal and autoinducer gene regulation in Enterobacteriaceae (left, in red) and Vibrionaceae (right, in blue)
Detection of AI-2 Receptors in Genomes of Enterobacteriaceae Suggests a Role of Type-2 Quorum Sensing in Closed Ecosystems. Fabio Rezzonico, et al. Sensors (Basel). 2012;12(5):6645-6665. PMC3386761, F2

Transduction of the AI-2 signal and autoinducer gene regulation in Enterobacteriaceae (left, in red) and Vibrionaceae (right, in blue). In the Enterobacteriaceae, the AI-2 signal R-THMF is imported by the means of the Lsr ABC transporter in the cytoplasm of the cell, where is phosphorylated by LsrK. AI-2-P binds the repressor LsrR which is then released from the lsr promoter to allow the expression of the autoinducer operon. The histidine/aspartate (H/D) hybrid kinase LuxQ autophosporylates in the absence of autoinducers in Vibrionaceae. The phosporylation signal is transmitted to the histidine phosphorelay LuxU that conveys it to the σ54-dependent response regulator LuxO, which activates the expression of small regulatory RNAs (sRNAs). The complexes of these sRNAs and chaperone protein Hfq destabilizes the mRNA of master regulator LuxR, thereby repressing the transcription of the lux operon. In the presence of S-THMF-borate, the AI- 2 receptor LuxP converts LuxQ from kinase to phosphatase, reversing the flow of phosphate through the pathway and hence allowing the expression of the lux operon.
